Mechanistic pathway of P53-induced cell death and its effect on TP53-mediated tumor suppression
Regulatory Role of Nano-Curcumin against Tartrazine-Induced Oxidative Stress, Apoptosis-Related Genes Expression, and Genotoxicity in Rats. Gaber E. El-Desoky, et al. Molecules. 2020 Dec;25(24):5801. PMC7763955, F4

The mechanistic pathway of P53-induced cell death and its effect on TP53-mediated tumor suppression.

Text mining of the figure suggests these Homo sapiens genes: TP53, BBC3, PMAIP1
